taurolithocholic acid 3-sulfate
Rattus norvegicus, Comparative Toxicogenomics Database, MeSH C066776

Taurolithocholic acid 3-sulfate results in increased activity of protein:
- Casp3 (PMID 23300732)

Interactions in context:
- AGT protein inhibits the reaction [taurolithocholic acid 3-sulfate results in increased activity of CASP3 protein] (PMID 23300732)
- AGT protein results in decreased susceptibility to taurolithocholic acid 3-sulfate (PMID 23300732)
